MBL2: innate immunity interactions
Curated in InnateDB. Organism: Homo sapiens.

- MBL2 physically associates with CALR (physical association). enzyme linked immunosorbent assay, PMID 8062452
- MBL2 physically associates with KRT1 (physical association). anti bait coimmunoprecipitation, endothelial cell, umbilical vein, PMID 11549596
- MBL2 physically associates with MAD2L1 (physical association). solution state nmr, PMID 11804586